SWELL1-containing complex
Homo sapiens, CORUM

For full channel activity LRRC8A plus at least one other family member (LRRC8B, LRRC8C, LRRC8D or LRRC8E) is necessary. LRRC8C-E subunits associated with SWELL1 (LRRC8A) contribute to ion selectivity.

Synonyms: LRRC8A-containing complex
Functions: volume-sensitive anion channel activity; cell volume homeostasis
Cell line: HeLa cells
Purification: affinity chromatography technology; coimmunoprecipitation
Reference: PMID 26824658

Subunits (5):
- LRRC8E (leucine rich repeat containing 8 VRAC subunit E): Volume-regulated anion channel subunit LRRC8E
- LRRC8C (leucine rich repeat containing 8 VRAC subunit C): Volume-regulated anion channel subunit LRRC8C
- LRRC8D (leucine rich repeat containing 8 VRAC subunit D): Volume-regulated anion channel subunit LRRC8D
- LRRC8B (leucine rich repeat containing 8 VRAC subunit B): Volume-regulated anion channel subunit LRRC8B
- LRRC8A (leucine rich repeat containing 8 VRAC subunit A): Volume-regulated anion channel subunit LRRC8A
